Pathway figure: RhBMP-2 Activates Hippo Signaling through RASSF1 in Esophageal Cancer Cells
Paper: RhBMP-2 Activates Hippo Signaling through RASSF1 in Esophageal Cancer Cells. Soo Mi Kim, et al. Sci Rep. 2016;6:26821. PMC4882600, F8
Candidate Homo sapiens genes, from OCR of the figure and alias matching: BMP2, RASSF1, MST1, SAV1, PDK1, LATS1, LATS2, GSK3B, CDK6, CDK4, CCND1
Candidate Mus musculus genes, from OCR of the figure and alias matching: Bmp2, Rassf1, Mst1, Sav1, Pdk1, Samd4, Lats1, Lats2, Gsk3b, Cdk6, Cdk4, Ccnd1

Caption: . Schematic representation of BMP-2 signaling pathway negatively regulating proliferation of esophageal cancer cells via induction of p21 through the SMAD pathway and inhibit YAP translocation to the nuclear through Hippo signaling pathway.
